Proposed dopamine receptor signaling pathways, some of which may be involved in emesis
Dopamine receptors in emesis: Molecular mechanisms and potential therapeutic function. Louiza Belkacemi, et al. Pharmacol Res. ;161:105124-105124. PMC7755683, F3

(A) Dopamine D1- and D2-receptors mediated cAMP/PKA signaling cascades. Dopamine D1-like receptors are coupled with Gα/o proteins. Adenylyl cyclase stimulation by GPCRs causes cAMP production, which in turn activates PKA. PKA phosphorylates DARPP-32. DARPP-32 phosphorylated on Thr34 is a potent inhibitor of PP1, which results in PP1 targets being phosphorylated. Dopamine D2-like receptors coupled with Gio proteins block AC and lower the intracellular concentration of cAMP causing PKA inhibition. Additionally, dopamine D2-like receptors activate the protein phosphatase calcineurin, which dephosphorylates DARPP-32 at Thr34. Like the dopamine D1 receptors, these depicted dopamine D2 receptor signaling pathways are not involved in vomiting. Abbreviations: cAMP: cyclic adenosine monophosphate or cyclic AMP; P: phosphorylation of protein; PKA: protein kinase A; GPCRs: G protein-coupled receptors; DARPP-32: dopamine and cyclic AMP-regulated phosphoprotein relative molecular mass 32,000; PP1: protein phosphatase 1. Black solid arrows = emesis; Red arrows = increase or decrease of cAMP; Dashed solid arrows = no emesis.(B) Dopamine D2receptor - mediated ERK activation signaling pathway. ERK protein is an integral part of the Ras-MEK-ERK signaling cascade. Dopamine D2 receptors can activate ERK by two signaling cascades via: i) the Ras/Raf/MEK1/ERK pathway where dopamine through tyrosine kinase receptors activates Ras, which binds and phosphorylate Raf. The Raf kinase phosphorylates and activates MEK, which in turn activates ERK protein; and ii) Dopamine D2 receptor can recruit Arrestins (Arr-2 and -3) proteins, which terminate G protein signaling, facilitates receptor internalization, and engages non-canonical G protein-independent signaling pathways. Dopamine D2 receptor - mediated ERK activation may potentially cause emesis. D1-like receptors regulate a protein complex composed of β-Arr2/ERK and MEK and induce ERK activation. However, dopamine D1-like receptors are devoid of emetic activity. Abbreviations: Arr: Arrestin; ERK1/2: extracellular signal-regulated kinase 1 and 2; Raf: rapidly accelerated fibrosarcoma; Ras: rapidly accelerated sarcoma. Black solid arrows = emesis; Dashed solid arrows = no emesis.(C) Dopamine D2-receptors mediated activation of GSK-3/Akt pathway. From current findings one could envisage that direct phosphorylation of Akt following dopamine D2 receptor stimulation may promote emesis. Dopamine can exert part of its actions by modulating the activity of Akt/GSK-3 proteins acting through various mechanisms. Two mechanisms have an opposite effect on the activity of these two kinases. On one hand, dopamine D2 receptor activation leading to phosphorylation of GSK-3 causes its deactivation and reduction of emesis. On the other hand, the opposite may take place where activation of dopamine D2 receptors deactivate Akt by the PP2A. The inactivation of Akt and formation of an Akt, β-Arr2, and PP2A signaling complex facilitate both the inactivation of Akt by the phosphatase and the increase in GSK-3 activity, which may promote emesis. Abbreviations: GSK-3: glycogen synthase kinase-3; Akt/PKB: thymoma viral proto-oncogene; P: phosphorylation of protein; PP2A: protein phosphatase 2A. Black solid arrows = emesis; Dashed solid arrows = no emesis; Red T lines = inhibition.(D) PLC signaling pathways. Dopamine receptors can couple to Gαq to activate PLC causing the hydrolysis of PIP2 into two-second messengers; DAG and IP3. DAG activates PKC. IP3 stimulates IP3 receptor with subsequent release of Ca2+ into the cytosol. The released Ca2+ regulates CaMKII and protein phosphatase 2B (calcineurin) both of which may contribute to emesis. LTCCs activated by dopamine D2 receptor agonists such as quinpirole can cause the influx of extracellular Ca2+ into the cell. The influx of extracellular Ca2+ can also be partly due to evoked intracellular Ca2+ release from SER stores via Gα/q-mediated PLC pathway. Overall, the increase cytosolic Ca2+ may potentially support the incidence of emesis. Abbreviations: PLC: phospholipase C; DAG: 1,2-diacylglycerol; IP3: inositol-1,4,5-trisphosphate; PKC: protein kinase C; IP3R: IP3 receptors; CaMKII: Ca2+/calmodulin-dependent kinase II; LTCC: L-type Ca2+ channels; SER: sarcoplasmic and endoplasmic reticulum. Ca2+-induced Ca2+ release (CICR) is a biological process whereby Ca2+ can activate Ca2+ release from intracellular Ca2+ stores (e.g., endoplasmic reticulum or sarcoplasmic reticulum). Black solid arrows = emesis; Dashed solid arrows = no emesis; Blue arrows = influx of Ca2+.
